Biological roles of some sphingolipids involved tumorigenesis and metastasis
Implication of Ceramide, Ceramide 1-Phosphate and Sphingosine 1-Phosphate in Tumorigenesis. Patricia Gangoiti, et al. Transl Oncogenomics. 2008;3:81-98. PMC3022355, Figure 1

Biological roles of some sphingolipids involved tumorigenesis and metastasis. A variety of stimuli including cytokines, ionizing radiation, chemotherapeutic agents, or stress can induce ceramide formation in cells. There are two major pathways for ceramide generation: the de novo synthesis pathway and the hydrolysis of sphingomyelinase (SM) by sphingomyelinases (SMases). In general, ceramides mediate pro-apoptotic and anti- proliferative responses whereas sphingosine 1-phosphate (S1P) and ceramide 1-phosphate (C1P) are mitogenic and antiapoptotic for most cell types. The mechanism whereby C1P blocks apoptosis involves direct inhibition of acid SMase. Formation of glycosylceramide (GlcCer) confers resistance to a variety of drugs used in cancer therapy.
